LMTK3 (Homo sapiens): relations recorded in Comparative Toxicogenomics Database
Pathway Commons computed the links between genes from records about chemicals. Many just mean that two genes share a chemical or a treatment in the cited papers.

LMTK3 is affected by Arsenic [PMID 32525701]; CGP 52608 [PMID 28238834]; N(alpha)-methyl-L-tryptophan [PMID 31054353]; Resveratrol [PMID 23557933]; benzo[a]pyrene [PMID 27901495]; bis(2-chloroethyl) sulfide [PMID 25102026]; cisplatin [PMID 27392435]; disodium selenite [PMID 18175754]; lead(0) [PMID 19921347]; niclosamide [PMID 36318118]; propanal [PMID 26079696]; sodium arsenite [PMID 29301061]; temozolomide [PMID 31758290]; trichostatin A [PMID 28542535]; triclosan [PMID 30510588]; valproic acid [PMID 29154799].
LMTK3 is in a complex with RORA.